Non-autonomous sex determination controls sexually dimorphic development of the Drosophila gonad
Non-autonomous sex determination controls sexually dimorphic development of the Drosophila gonad. Tony DeFalco, et al. Dev Cell. ;14(2):275-286. PMC2292836, F7

Diagram of a male gonad. Anterior is to the left. Sexual dimorphism of three cell types is controlled non-autonomously via different types of male-specific cell-cell signaling from the SGPs: Wnt2 expression induces PC precursor formation, the JAK/STAT pathway regulates male germ cell development, and an unknown signal promotes msSGP survival in male gonads. Inset shows a model for PC specification, in which Wnt2 is regulated by dsx to induce male PC fate in surrounding fat body cells. Although Wnt2 is genetically downstream of dsx as indicated, our data indicate that dsx acts in the female gonad to directly or indirectly repress Wnt2 expression.

Automatic matches of the figure's words to Drosophila melanogaster gene names (unchecked): Pc, dsx, Wnt2, pcs, ems, Sox100B
